Pathway figure: The biosynthesis pathway of ergosterol in S
Paper: Recent Advances in Ergosterol Biosynthesis and Regulation Mechanisms in Saccharomyces cerevisiae. Zhihong Hu, et al. Indian J Microbiol. 2017 Sep;57(3):270-277. PMC5574775, F1
Possible Homo sapiens genes, matched automatically to the figure's text: ATF2

Caption: The biosynthesis pathway of ergosterol in S. cerevisiae. Synthesis intermediates, end products, and enzymes involved in ergosterol biosynthesis are indicated. Different colour indicates different modules. CoA Coenzyme A, HMG-CoA 3-hydroxy-3-methylglutaryl-CoA, P phosphate, LD lipid droplet. This figure was modified form Klug and Daum []
